EC 2.4.1.135: galactosylgalactosylxylosylprotein 3-beta-glucuronosyltransferase (BRENDA) (part 2 of 2)
Reaction: UDP-glucuronate + 3-beta-D-galactosyl-4-beta-D-galactosyl-O-beta-D-xylosylprotein = UDP + 3-beta-D-glucuronosyl-3-beta-D-galactosyl-4-beta-D-galactosyl-O-beta-D-xylosylprotein

Subunits:
- determination of enzyme tertiary structure by homology modelling using the human enzyme structure, PDB ID 1v83; Eisenia andrei [Mikami 2015]
- x * 43000, SDS-PAGE; Rattus norvegicus [Venkatesan 2011]
- dimer (2 * 43000, SDS-PAGE after disulfide reduction); Homo sapiens [Ouzzine 2000]

Molecular weight:
- 43000 Da (2 * 43000, SDS-PAGE after disulfide reduction); Homo sapiens [Ouzzine 2000]
- 43000 Da (SDS-PAGE); Rattus norvegicus [Hiyama 2009]
- 43000 Da (x * 43000, SDS-PAGE); Rattus norvegicus [Venkatesan 2011]
- 85000 Da (SDS-PAGE under nonreducing conditions); Homo sapiens [Ouzzine 2000]

pH optimum:
- 5-7.5; Gallus gallus [Helting 1969]
- 6.5; Homo sapiens [Tone 1999]
- 6.5 (assay at); Drosophila melanogaster [Itoh 2018]
- 7.5; Mus musculus [Helting 1972]

pH range:
- 6.5-8.5 (about 50% of maximal activity at pH 6.5 and pH 8.5); Mus musculus [Helting 1972]

Temperature optimum:
- 25 °C (assay at); Drosophila melanogaster [Itoh 2018]

Crystal structure:
- crystal structure in presence of the donor substrate UDP-glucuronic acid; Homo sapiens [Pedersen 2002]
- crystal structure of the enzyme at 2.3 A in the presence of the UDP, Mn2+ and Galbeta(1-3)Galbeta(1-4)Xyl; Homo sapiens [Pedersen 2000]
- the X-ray crystal structure reveals that GlcAT1 is a globular protein with two subdomains; Homo sapiens [Negishi 2003]
- vapor diffusion hanging drop method, crystal structure of the enzyme in the presence of UDP and Galbeta(1-3)Gal(6-O-sufate)beta(1-4)Xyl(2-O-phosphate)beta1-O-Ser; Homo sapiens [Tone 2008]

Cloning:
- chimeric proteins composed of mutant GlcATI fused to IgG binding domain of protein A or to green fluoresecent protein do not yield the protein at the expected mass; Cricetulus griseus [Wei 2004]
- expression in COS-1 cell, a soluble form of GlcAT-I generated by replacing the first 43 amino acids of GlcAT-I with a cleavable insulin signal sequence and a protein A IgG-binding domain; Homo sapiens [Tone 2008]
- expression in Cos-1 cells; Homo sapiens [Kitagawa 1998]
- expression in Pichia pastoris; Homo sapiens [Ouzzine 2000, Ouzzine 2002, Gulberti 2003, Gulberti 2005, Lattard 2006, Fondeur-Gelinotte 2006]
- expression of full-length GlcAT-I in COS-1 cells; Homo sapiens [Tone 1999]
- gene B3GAT3, a unigene, DNA and amino acid sequence determination and analysis, sequence comparison with the human enzyme and phylogenetic analysis; Eisenia andrei [Mikami 2015]
- genetic interaction between dGlcAT-P and dC1GalT1, recombinant expression of dGlcAT-I, dGlcAT-P-II, and dGlcAT-S-I in Spodoptera frugiperda Sf21 insect cells; Drosophila melanogaster [Itoh 2018]
- GlcAT-I cDNA probe are subcloned into Bluescript plasmid vectors and sequenced. Localization of GlcAT-1 and the pseudogene to two distinct chromosomes, 11q12-q13; Homo sapiens [Kitagawa 2001]
- transfection of a CHO cell mutant defective in GlcUAT-I with the hamster cDAN restores glycosaminoglycan assembly in vivo; Cricetulus griseus [Wei 1999]

Purification:
- partial; Mus musculus [Helting 1972]
- Sepharose affinity chromatography; Homo sapiens [Tone 2008]

Names used:
- beta-1,3-glucuronyltransferase 1; Rattus norvegicus, Eisenia andrei [Gogate 2011, Mikami 2015]
- beta1,3-glucuronosyltransferase I; Homo sapiens, Rattus norvegicus [Ouzzine 2002, Fondeur-Gelinotte 2006, Venkatesan 2011]
- beta1,3-glucuronosyltransferase-I; Rattus norvegicus [Hiyama 2009]
- galactose beta1,3 glucuronosyl transferase-I; Rattus norvegicus [Hiyama 2010]
- galactose beta1,3-glucuronosyltransferase-I; Rattus norvegicus [Hiyama 2009]
- galactosylgalactosylxylosylprotein 3-beta-glucuronosyltransferase (UniProt); Drosophila melanogaster [Itoh 2018]
- GlcAT-1; Rattus norvegicus [Gogate 2011]
- GlcAT-I; Homo sapiens, Rattus norvegicus [Kitagawa 2001, Ouzzine 2002, Gulberti 2003, Gulberti 2005, Lattard 2006, Fondeur-Gelinotte 2006, Tone 2008, Hiyama 2009, Hiyama 2010, Venkatesan 2011]
- GlcAT-P; Eisenia andrei, Drosophila melanogaster [Mikami 2015, Itoh 2018]
- GlcATI; Cricetulus griseus [Wei 2004]
- GlcUAT-I; Cricetulus griseus [Wei 1999]
- glucuronyltransferase-I; Homo sapiens [Tone 2008]
- glycosaminoglycan glucuronyltransferase I; Homo sapiens [Kitagawa 2001]
- glycosyltransferases GlcAT1; Homo sapiens [Negishi 2003]

References:
[Helting 1969] Helting, T.; Roden, L. Biosynthesis of chondroitin sulfate. II. Glucuronosyl transfer in the formation of the carbohydrate-protein linkage region (1969), J. Biol. Chem., 244, 2799-2805.
[Helting 1972] Helting, T. Biosynthesis of heparin. Solubilization and partial purification of uridine diphosphate glucuronic acid: acceptor glucuronosyltransferase from mouse mastocytoma (1972), J. Biol. Chem., 247, 4327-4332.
[Pedersen 2002] Pedersen, L.C.; Darden, T.A.; Negishi, M. Crystal structure of beta 1,3-glucuronyltransferase I in complex with active donor substrate UDP-GlcUA (2002), J. Biol. Chem., 277, 21869-21873.
[Tone 1999] Tone, Y.; Kitagawa, H.; Imiya, K.; Oka, S.; Kawasaki, T.; Sugahara, K. Characterization of recombinant human glucuronyltransferase I involved in the biosynthesis of the glycosaminoglycan-protein linkage region of proteoglycans (1999), FEBS Lett., 459, 415-420.
[Pedersen 2000] Pedersen, L.C.; Tsuchida, K.; Kitagawa, H.; Sugahara, K.; Darden, T.A.; Negishi, M. Heparan/chondroitin sulfate biosynthesis. Structure and mechanism of human glucuronyltransferase I (2000), J. Biol. Chem., 275, 34580-34585.
[Ouzzine 2000] Ouzzine, M.; Gulberti, S.; Netter, P.; Magdalou, J.; Fournel-Gigleux, S. Structure/function of the human Ga1beta1,3-glucuronosyltransferase. Dimerization and functional activity are mediated by two crucial cysteine residues (2000), J. Biol. Chem., 275, 28254-28260.
[Kitagawa 1998] Kitagawa, H.; Tone, Y.; Tamura, J.; Neumann, K.W.; Ogawa, T.; Oka, S.; Kawasaki, T.; Sugahara, K. Molecular cloning and expression of glucuronyltransferase I involved in the biosynthesis of the glycosaminoglycan-protein linkage region of proteoglycans (1998), J. Biol. Chem., 273, 6615-6618.
[Negishi 2003] Negishi, M.; Dong, J.; Darden, T.A.; Pedersen, L.G.; Pedersen, L.C. Glucosaminylglycan biosynthesis: what we can learn from the X-ray crystal structures of glycosyltransferases GlcAT1 and EXTL2 (2003), Biochem. Biophys. Res. Commun., 303, 393-398.
[Kitagawa 2001] Kitagawa, H.; Taoka, M.; Tone, Y.; Sugahara, K. Human glycosaminoglycan glucuronyltransferase I gene and a related processed pseudogene: genomic structure, chromosomal mapping and characterization (2001), Biochem. J., 358, 539-546.
[Wei 1999] Wei, G.; Bai, X.; Sarkar, A.K.; Esko, J.D. Formation of HNK-1 determinants and the glycosaminoglycan tetrasaccharide linkage region by UDP-GlcUA:galactose beta1,3-glucuronosyltransferases (1999), J. Biol. Chem., 274, 7857-7864.
[Ouzzine 2002] Ouzzine, M.; Gulberti, S.; Levoin, N.; Netter, P.; Magdalou, J.; Fournel-Gigleux, S. The donor substrate specificity of the human beta1,3-glucuronosyltransferase I toward UDP-glucuronic acid is determined by two crucial histidine and arginine residues (2002), J. Biol. Chem., 277, 25439-25445.
[Gulberti 2003] Gulberti, S.; Fournel-Gigleux, S.; Mulliert, G.; Aubry, A.; Netter, P.; Magdalou, J.; Ouzzine, M. The functional glycosyltransferase signature sequence of the human beta 1,3-glucuronosyltransferase is a XDD motif (2003), J. Biol. Chem., 278, 32219-32226.
[Wei 2004] Wei, G.; Bai, X.; Esko, J.D. Temperature-sensitive glycosaminoglycan biosynthesis in a Chinese hamster ovary cell mutant containing a point mutation in glucuronyltransferase I (2004), J. Biol. Chem., 279, 5693-5698.
[Gulberti 2005] Gulberti, S.; Lattard, V.; Fondeur, M.; Jacquinet, J.C.; Mulliert, G.; Netter, P.; Magdalou, J.; Ouzzine, M.; Fournel-Gigleux, S. Phosphorylation and sulfation of oligosaccharide substrates critically influence the activity of human beta1,4-galactosyltransferase 7 (GalT-I) and beta1,3-glucuronosyltransferase I (GlcAT-I) involved in the biosynthesis of the glycosaminoglycan-protein linkage region of proteoglycans (2005), J. Biol. Chem., 280, 1417-1425.
[Lattard 2006] Lattard, V.; Fondeur-Gelinotte, M.; Gulberti, S.; Jacquinet, J.C.; Boudrant, J.; Netter, P.; Magdalou, J.; Ouzzine, M.; Fournel-Gigleux, S. Purification and characterization of a soluble form of the recombinant human galactose-beta1,3-glucuronosyltransferase I expressed in the yeast Pichia pastoris (2006), Protein Expr. Purif., 47, 137-143.
[Fondeur-Gelinotte 2006] Fondeur-Gelinotte, M.; Lattard, V.; Oriol, R.; Mollicone, R.; Jacquinet, J.C.; Mulliert, G.; Gulberti, S.; Netter, P.; Magdalou, J.; Ouzzine, M.; Fournel-Gigleux, S. Phylogenetic and mutational analyses reveal key residues for UDP-glucuronic acid binding and activity of beta1,3-glucuronosyltransferase I (GlcAT-I) (2006), Protein Sci., 15, 1667-1678.
[Tone 2008] Tone, Y.; Pedersen, L.C.; Yamamoto, T.; Izumikawa, T.; Kitagawa, H.; Nishihara, J.; Tamura, J.; Negishi, M.; Sugahara, K. 2-o-phosphorylation of xylose and 6-o-sulfation of galactose in the protein linkage region of glycosaminoglycans influence the glucuronyltransferase-I activity involved in the linkage region synthesis (2008), J. Biol. Chem., 283, 16801-16807.
[Hiyama 2009] Hiyama, A.; Gajghate, S.; Sakai, D.; Mochida, J.; Shapiro, I.M.; Risbud, M.V. Activation of TonEBP by calcium controls beta1,3-glucuronosyltransferase-I expression, a key regulator of glycosaminoglycan synthesis in cells of the intervertebral disc (2009), J. Biol. Chem., 284, 9824-9834.
[Hiyama 2010] Hiyama, A.; Gogate, S.S.; Gajghate, S.; Mochida, J.; Shapiro, I.M.; Risbud, M.V. BMP-2 and TGFbeta stimulate expression of beta1,3 glucuronosyl transferase-I (GlcAT-I) in nucleus pulposus cells through AP1, TonEBP and Sp1: Role of Map kinases (2010), J. Bone Miner. Res., 25, 1179-1190.
[Venkatesan 2011] Venkatesan, N.; Ouzzine, M.; Kolb, M.; Netter, P.; Ludwig, M.S. Increased deposition of chondroitin/dermatan sulfate glycosaminoglycan and upregulation of beta1,3-glucuronosyltransferase I in pulmonary fibrosis (2011), Am. J. Physiol. Lung Cell Mol. Physiol., 300, L191-L203.
[Gogate 2011] Gogate, S.S.; Nasser, R.; Shapiro, I.M.; Risbud, M.V. Hypoxic regulation of beta-1,3-glucuronyltransferase 1 expression in nucleus pulposus cells of the rat intervertebral disc: role of hypoxia-inducible factor proteins (2011), Arthritis Rheum., 63, 1950-1960.
[Mikami 2015] Mikami, Y.; Fukushima, A.; Kuwada-Kusunose, T.; Sakurai, T.; Kitano, T.; Komiyama, Y.; Iwase, T.; Komiyama, K. Whole transcriptome analysis using next-generation sequencing of sterile-cultured Eisenia andrei for immune system research (2015), PLoS ONE, 10, e0118587.
[Itoh 2018] Itoh, K.; Akimoto, Y.; Kondo, S.; Ichimiya, T.; Aoki, K.; Tiemeyer, M.; Nishihara, S. Glucuronylated core 1 glycans are required for precise localization of neuromuscular junctions and normal formation of basement membranes on Drosophila muscles (2018), Dev. Biol., 436, 108-124 .